Compound: 2,3,4,4',5-Pentachlorobiphenyl
KEGG compound C18117
Also called: PCB 114

Properties:
- Formula: C12H5Cl5
- Exact mass: 323.8834
- Mol weight: 326.42

Pathways:
- Dioxin degradation (map00621)

Classification:
- Endocrine disrupting compounds > Dioxins and dioxin-like compounds > Mono-ortho PCBs

Cross-references:
- CAS: 74472-37-0
- PubChem: 96024334
- NIKKAJI: J164.824A
